Predicted biosynthetic pathway of major pigments in Heliorestis convoluta
Analysis of the Complete Genome of the Alkaliphilic and Phototrophic Firmicute Heliorestis convoluta Strain HHT. Emma D. Dewey, et al. Microorganisms. 2020 Mar;8(3):313. PMC7143216, F5

Predicted biosynthetic pathway of major pigments in Heliorestis convoluta. The non-mevalonate pathway shows the synthesis of farnesyl diphosphate for either conversion into carotenoids (orange) or incorporation into the final chlorophyll (green) structures. The enzymes that catalyze each individual numbered reaction are (1) 1-deoxy-d-xylulose-5-P synthase, (2) 1-deoxy-d-xylulose-5-P reductoisomerase, (3) 4-(CDP)-2-C-methyl-d-erythritol synthase, (4) 4-(CDP)-2-C-methyl-d-erythritol kinase, (5) 2-C-methyl-d-erythritol 2,4-cyclo-PP synthase, (6) 4-hydroxy-3-methylbut-2-enyl-PP synthase, (7) 4-hydroxy-3-methylbut-2-enyl-PP reductase, (8) isomerase, (9) geranyl diphosphate synthase, (10) farnesyl diphosphate synthase, (11) 4,4′-diapophytoene synthase, (12) diapophytoene dehydrogenase, (13) hydratase, (14) glucosyl transferase, (15) esterase, (16) enzymes encoded by gltx and hemALBCDENYG genes, (17) enzymes encoded by bchIDHME genes, (18) protochlorophyllide reductase (bchLNB), (19) chlorophyllide reductase (bchXYZ), and (20) bacteriochlorophyll synthase (bchG). Red, boxed numbers represent enzymes not yet identified in the Hrs. convoluta genome but are proposed based on the predicted pathway. Adapted from Takaichi et al. [], Arch. Microbiol. 2003, 179, 95–100. Copyright 2002 Springer Nature; Dubey et al. [] J. Biosci. 2003, 28, 637–646. Copyright 2003 Springer Nature; Sattley et al. [] J. Bacteriol. 2008, 190, 4687–4696. Copyright 2008 American Society for Microbiology; Sattley and Swingley [], Adv. Bot. Res. 2013, 66, 67–97, Copyright 2013 Elsevier Ltd.; and Tsukatani et al. [], Biochim. Biophys. Acta 2013, 1827, 1200–1204. Copyright 2013 Elsevier Ltd.
